Pathway figure: Proposed biosynthetic pathways of L-ascorbic acid in animals (reactions 1–8 and 25–27), plants (reactions 9–24) and the recycling pathway (reactions 28–31) are shown
Paper: Regulation of L-ascorbic acid content in strawberry fruits. Eduardo Cruz-Rus, et al. J Exp Bot. 2011 Aug;62(12):4191-4201. PMC3153677, F1
Candidate Homo sapiens genes, from OCR of the figure and alias matching: POLE3

Caption: Proposed biosynthetic pathways of L-ascorbic acid in animals (reactions 1–8 and 25–27), plants (reactions 9–24) and the recycling pathway (reactions 28–31) are shown. The enzymes used in this work are in bold. The enzymes catalysing these reactions are the following: 1, phosphoglucomutase; 2, UDP-D-glucose pyrophosphorylase; 3, UDP-D-glucose dehydrogenase; 4, D-glucuronate-1-phosphate uridylyltransferase; 5, D-glucurono kinase; 6, D-glucuronate reductase; 7, aldono-lactonase; 8, L-gulono-1,4-lactone dehydrogenase; 9, D-glucose-6-phosphate isomerase; 10, D-mannose-6-phosphate isomerase; 11, phosphomannomutase; 12, GDP-mannose pyrophosphorylase (mannose-1-phosphate guanyltransferase); 13, GDP-mannose-3',5'-epimerase; 14, GDP-L-galactose phosphorylase; 15, L-galactose-1-phosphate phosphatase; 16, L-galactose dehydrogenase; 17, L-galactono-1,4-lactone dehydrogenase; 18, methylesterase; 19, D-galacturonate reductase; 20, aldono-lactonase; 21, phosphodiesterase; 22, sugar phosphatase; 23, L-gulose dehydrogenase; 24, myo-inositol oxygenase; 25, UDP-glucuronosyltransferase; 26, β-glucuronidase; 27, UDP-glucuronidase; 28, ascorbate peroxidase; 29, monodehydroascorbate reductase; 30, dehydroascorbate reductase; 31, glutathione reductase.
